TDRD1: pathway-derived functional interactions
Reactome functional interaction network. Organism: Homo sapiens.

- TDRD1 is acted on by [activation] FKBP6, HSP90AA1.
- TDRD1 is acted on by [catalysis] HENMT1.
- TDRD1 is acted on by [expression control] MEF2A, MEF2C, PAX5, SPI1, TCF12, ZEB1.
- TDRD1 is functionally linked, without direction, to [same complex, shared input] ASZ1, DDX4, MOV10L1, PIWIL2, TDRD12.
- TDRD1 is functionally linked, without direction, to [shared input] MAEL, PIWIL4, TDRD9, TDRKH.